Left side:
- dATP [dATP(4−)]: CHEBI:61404; formula C10H12N5O12P3, charge -4; SMILES Nc1ncnc2c1ncn2[C@H]1C[C@H](O)[C@@H](COP(=O)([O-])OP(=O)([O-])OP(=O)([O-])[O-])O1
- H2O [water]: CHEBI:15377; formula H2O, charge 0; SMILES O
Right side:
- dADP [dADP(3−)]: CHEBI:57667; formula C10H12N5O9P2, charge -3; SMILES Nc1ncnc2c1ncn2[C@H]1C[C@H](O)[C@@H](COP(=O)([O-])OP(=O)([O-])[O-])O1
- phosphate [hydrogenphosphate]: CHEBI:43474; formula HO4P, charge -2; SMILES O=P([O-])([O-])O
- H(+) [hydron]: CHEBI:15378; formula H, charge 1; SMILES [H+]
Reaction SMILES (left to right): NC1=NC=NC2=C1N=CN2[C@H]1C[C@H](O)[C@@H](COP(=O)([O-])OP(=O)([O-])OP(=O)([O-])[O-])O1.[H]O[H]>>NC1=NC=NC2=C1N=CN2[C@H]1C[C@H](O)[C@@H](COP(=O)([O-])OP(=O)([O-])[O-])O1.O=P([O-])([O-])O.[H+]
Status: approved, chemically balanced.

Enzymes curated in Swiss-Prot (5 proteins, 5 organisms):
- Homo sapiens (Human): RECQL, ATP-dependent DNA helicase Q1 (P46063; physiological direction left-to-right; experimental; PMID:7527136, PMID:8056767)
- Saccharomyces cerevisiae (strain ATCC 204508 / S288c) (Baker's yeast): PPN1, Endopolyphosphatase (Q04119; experimental)
- Mus musculus (Mouse): Recql, ATP-dependent DNA helicase Q1 (Q9Z129; physiological direction left-to-right; by similarity)
- Pongo abelii (Sumatran orangutan) (Pongo pygmaeus abelii): RECQL, ATP-dependent DNA helicase Q1 (Q5RF63; physiological direction left-to-right; by similarity)
- Rattus norvegicus (Rat): Recql, ATP-dependent DNA helicase Q1 (Q6AYJ1; physiological direction left-to-right; by similarity)

Literature: PMID:15576788

These participants make up RHEA:51908: dATP + H2O = dADP + phosphate + H(+)
Cross-references: MetaCyc RXN-14214
Comment: Possibly: RHEA:51908 part of RHEA:64924 (PMID:15576788) Published in: "Polyphosphatase PPN1 of Saccharomyces cerevisiae is a deoxyadenosine triphosphate phosphohydrolase." Andreeva N., Trilisenko L., Eldarov M., Kulakovskaya T. Adv. Enzyme Res. 4:144-151(2016)
Specific form of: a 2'-deoxyribonucleoside 5'-triphosphate + H2O = a 2'-deoxyribonucleoside 5'-diphosphate + phosphate + H(+) (RHEA:64916)
